# histamine N-methyltransferase
EC 2.1.1.8
Class: Transferases > Transferring one-carbon groups > Methyltransferases
Systematic name: S-adenosyl-L-methionine:histamine N-tele-methyltransferase
Also called: histamine 1-methyltransferase; histamine methyltransferase; histamine-methylating enzyme; imidazolemethyltransferase; S-adenosylmethionine-histamine N-methyltransferase

## Reaction
  S-adenosyl-L-methionine + histamine = S-adenosyl-L-homocysteine + Ntau-methylhistamine

## Reactions in KEGG
  S-Adenosyl-L-methionine + Histamine <=> S-Adenosyl-L-homocysteine + N-Methylhistamine (R02155)

## Substrates
  S-adenosyl-L-methionine; histamine

## Products
  S-adenosyl-L-homocysteine; Ntau-methylhistamine

## Pathways
  Histidine metabolism (map00340)
  Metabolic pathways (map01100)

## Orthologs
  histamine N-methyltransferase (HNMT, K00546): human HNMT

## History
  EC 2.1.1.8 created 1965

## References
  BROWN DD et al. The distribution and properties of a histamine-methylating enzyme. J Biol Chem 234:2948-50 (1959) PMID:13804910
